Model outlining regulatory pathways affecting progression through molt
Transcriptomic analysis of crustacean molting gland (Y-organ) regulation via the mTOR signaling pathway. S. Shyamal, et al. Sci Rep. 2018;8:7307. PMC5943448, F1

Model outlining regulatory pathways affecting progression through molt. During intermolt, production of eyestalk MIH neuropeptide inhibits mTOR signaling and YO ecdysteroid synthesis. Eyestalk ablation triggers entry into premolt and ecdysteroid production via mTOR signaling activation. mTOR signaling invokes TGFβ signaling, leading to progression into mid- premolt, YO commitment through mid and late premolt, sustained ecdysteroidogenesis and concomitant ecdysis. mTOR inhibition via rapamycin injection depresses ecdysteroid synthesis and feeds back on mTOR and TGFβ signaling pathways.
